MNXR130819: D-stereospecific aminopeptidase

Reaction: D-alanine + 1,3-Diaminopentane = D-Alanine-3-aminopentane amide + H2O
Not balanced or not checked.
Compounds:
- D-alanine (MNXM1105731; chebi:57416), C3H7NO2, charge 0, SMILES C[C@@H]([NH3+])C(=O)[O-]
- 1,3-Diaminopentane (MNXM165423; sabiorkM:27021), C5H14N2, charge 0, SMILES CCC(N)CCN
- D-Alanine-3-aminopentane amide (MNXM167530; sabiorkM:27022)
- H2O (WATER; mnx:WATER), H2O, charge 0, SMILES [H]O[H]
EC numbers: 3.4.11.19 (D-stereospecific aminopeptidase)

The same reaction in each source database:
- SABIO-RK 11818: H2O + D-Alanine-3-aminopentane amide = D-Alanine + 1,3-Diaminopentane
